Caption: Metabolic fate of ingested 4MSOB GLS in P. chrysocephala adults. Ingested 4MSOB GLS is partially sequestered and additionally detoxified by desulfation. A fraction of ingested 4MSOB GLS is activated by the plant myrosinase to 4MSOB isothiocyanate (ITC) and the corresponding nitrile (4MSOB-cyanide). 4MSOB-ITC is detoxified by conjugation with glutathione (GSH). The ITC-GSH conjugate is metabolized via the mercapturic acid pathway to several cyclic ITC-Cys conjugates, i.e., 2-(4-(methylsulfinyl)butylamino)-4,5-dihydrothiazole-carboxylic acid (4MSOB-ITC-Cyclic-Cys conjugate A), 4-amino-3- (4-(methylsulfinyl)butyl)-2- thioxothiazolidine-4-carboxylic acid (4MSOB-ITC-Cyclic-Cys conjugate B, compound 2), and 4-hydroxy-3-(4-(methylsulfinyl)butyl)-2-thioxothiazolidine-4-carboxylic acid (4MSOB-ITC-Cyclic-Cys conjugate C, compound 3). Additionally, 4MSOB-amine and 4MSOB-acetamide (compound 1) were detected. Proposed metabolic steps are indicated with dashed arrows.
Paper: One Pathway Is Not Enough: The Cabbage Stem Flea Beetle Psylliodes chrysocephala Uses Multiple Strategies to Overcome the Glucosinolate-Myrosinase Defense in Its Host Plants. Franziska Beran, et al. Front Plant Sci. 2018;9:1754. PMC6292997, F4
Pathway figure: Metabolic fate of ingested 4MSOB GLS in P
